MNXR193899: reaction in the MetaNetX namespace

Reaction: UDP-N-acetyl-alpha-D-galactosamine + alpha-L-Rha-(1->3)-alpha-D-GlcNAc6Ac-PP-Und = UDP + beta-D-GalNAc-(1->4)-alpha-L-Rha-(1->3)-alpha-D-GlcNAc6Ac-PP-Und + H(+)
Mass and charge balanced.
Compounds:
- UDP-N-acetyl-alpha-D-galactosamine (MNXM1100890; chebi:67138), C17H25N3O17P2, charge -2, SMILES CC(=O)N[C@H]1[C@@H](OP(=O)([O-])OP(=O)([O-])OC[C@H]2O[C@@H](N3C=CC(=O)NC3=O)[C@H](O)[C@@H]2O)O[C@H](CO)[C@H](O)[C@@H]1O
- alpha-L-Rha-(1->3)-alpha-D-GlcNAc6Ac-PP-Und (MNXM1132910; metacycM:CPD-24430), C71H115NO17P2, charge -2, SMILES CC(=O)N[C@H]1[C@@H](OP(=O)([O-])OP(=O)([O-])OC/C=C(/C)CC/C=C(/C)CC/C=C(/C)CC/C=C(/C)CC/C=C(/C)CC/C=C(/C)CC/C=C(/C)CC/C=C(/C)CC/C=C(\C)CC/C=C(\C)CCC=C(C)C)O[C@H](COC(C)=O)[C@@H](O)[C@@H]1O[C@@H]1O[C@@H](C)[C@H](O)[C@@H](O)[C@H]1O
- UDP (MNXM1102128; chebi:58223), C9H11N2O12P2, charge -3, SMILES O=C1C=CN([C@@H]2O[C@H](COP(=O)([O-])OP(=O)([O-])[O-])[C@@H](O)[C@H]2O)C(=O)N1
- beta-D-GalNAc-(1->4)-alpha-L-Rha-(1->3)-alpha-D-GlcNAc6Ac-PP-Und (MNXM1132911; metacycM:CPD-24431), C79H128N2O22P2, charge -2, SMILES CC(=O)N[C@H]1[C@H](O[C@@H]2[C@@H](O)[C@@H](O)[C@H](O[C@H]3[C@H](O)[C@@H](COC(C)=O)O[C@H](OP(=O)([O-])OP(=O)([O-])OC/C=C(/C)CC/C=C(/C)CC/C=C(/C)CC/C=C(/C)CC/C=C(/C)CC/C=C(/C)CC/C=C(/C)CC/C=C(/C)CC/C=C(\C)CC/C=C(\C)CCC=C(C)C)[C@@H]3NC(C)=O)O[C@H]2C)O[C@H](CO)[C@H](O)[C@@H]1O
- H(+) (MNXM1; mnx:PROTON), H, charge 1, SMILES [H+]
EC numbers: 2.4.1

The same reaction in each source database:
- MetaCyc RXN-22417: UDP-N-acetyl-alpha-D-galactosamine + alpha-L-Rha-(1->3)-alpha-D-GlcNAc6Ac-PP-Und => beta-D-GalNAc-(1->4)-alpha-L-Rha-(1->3)-alpha-D-GlcNAc6Ac-PP-Und + UDP + H+
